Organism: Synechocystis sp. (strain ATCC 27184 / PCC 6803 / Kazusa)

Sub-pathway: L-seryl-tRNA(Sec) from L-serine and tRNA(Sec)
Step 1 of 1: Serine--tRNA ligase, gene serS (slr1703), UniProt P73201, EC 6.1.1.11
  tRNA(Ser) + L-serine + ATP = L-seryl-tRNA(Ser) + AMP + diphosphate + H(+) [RHEA:12292]
  tRNA(Sec) + L-serine + ATP = L-seryl-tRNA(Sec) + AMP + diphosphate + H(+) [RHEA:42580]
  Location: Cytoplasm
  Function: Catalyzes the attachment of serine to tRNA(Ser). Is also able to aminoacylate tRNA(Sec) with serine, to form the misacylated tRNA L-seryl-tRNA(Sec), which will be further converted into selenocysteinyl-tRNA(Sec).
  Evidence for the pathway: by sequence model

Pathway: selenocysteinyl-tRNA(Sec) biosynthesis (aminoacyl-trna biosynthesis) in Synechocystis sp. (strain ATCC 27184 / PCC 6803 / Kazusa).
